Pathway figure: Tissue-Specific Expression of the Terpene Synthase Family Genes in Rosa chinensis and Effect of Abiotic Stress Conditions
Paper: Tissue-Specific Expression of the Terpene Synthase Family Genes in Rosa chinensis and Effect of Abiotic Stress Conditions. Yuhang Yan, et al. Genes (Basel). 2022 Mar;13(3):547. PMC8950262, F1
Text mining of the figure suggests these Homo sapiens genes: MVK, MVD, KLHL27

Caption: Terpene biosynthesis pathway in the rose. Black arrows indicate that the biosynthetic step has been identified in rose or other species. Blue arrows indicate putative steps with unknown enzymes. AACT, acetoacetyl-CoA thiolase; CCD, carotenoid cleavage dioxygenase; CMK, 4-(cytidine 5’-diphospho)-2-C-methyl-D-erythritol kinase; DMAPP, dimethylallyl diphosphate; DXR, 1-deoxy-D-xylulose 5-phosphate reductoisomerase; DXS, 1-deoxy-D-xylulose 5-phosphate synthase; FPP, farnesyl diphosphate; FPPS, farnesyl diphosphate synthase; G3P, glyceraldehyde 3-phosphate; GGPP, geranylgeranyl diphosphate; GGPPS, geranylgeranyl diphosphate synthase; GPP, geranyl diphosphate; GPPS, geranyl diphosphate synthase; HDR, 1-hydroxy-2-methyl-2-butenyl 4-diphosphate reductase; HDS, 1-hydroxy-2-methyl-2-butenyl 4-diphosphate synthase; HMBPP, 1-hydroxy-2-methyl-2-(E)-butenyl 4-diphosphate; HMGR, 3-hydroxy-3-methylglutaryl CoA reductase; HMGS, 3-hydroxy-3-methylglutaryl CoA synthase; IDI, isopentenyl diphosphate isomerase; IPP, isopentenyl diphosphate; MCT, 2-C-methyl-D-erythritol 4-phosphate cytidyltransferase; MDS, 2-C-methyl-D-erythritol 2,4-cyclodiphosphate synthase; MVD, 5-diphosphomevalonate decarboxylase; MEP, 2-C-methyl-D-erythritol 4-phosphate; MVA, mevalonic acid; MVK, mevalonate kinase; NUDX1, nudix hydrolase1; PMK, 5-phosphomevalonate kinase; TPS, terpene synthase.
